SynGO synapse annotation of Rims2
GO-CAM causal activity model. Organism: Mus musculus.
Rationale: RIM2 knockout cultures have a reduction in the size of the sucrose pool at inhibitory synapses, demonstrating a role for RIM2 in vesicle priming. Due to the strong homology between RIM1 and RIM2, both proteins are assumed to be redundant in this process. Action potential mediated pool measurements have confirmed a role in priming for RIM1 and RIM2 at the Calyx of Held (Han et.al. 2011).. Experimental description: Primary hippocampal neuronal cultures were prepared from newborn pups of RIM1αβf/f, RIM2αβγf/f, or RIM1αβf/f/RIM2αβγf/f mice according to standard protocols (4, 21).

Annotated activities:
1. activity of Rims2 [cell-based assay, knockout, patch-clamp recording: PMID 22753485]
   part of: synaptic vesicle priming (occurs in GABA-ergic synapse (part of hippocampal formation)) [PMID 22753485]

Gene products: Rims2